15-hydroperoxy-5,8,11,13-eicosatetraenoic acid
organism not stated, Comparative Toxicogenomics Database, MeSH C025086

Interactions in context:
- ALOX5 protein results in increased metabolism of 15-hydroperoxy-5,8,11,13-eicosatetraenoic acid (PMID 7929400)
- [ALOX5 protein results in increased metabolism of 15-hydroperoxy-5,8,11,13-eicosatetraenoic acid] which results in increased abundance of Leukotriene B4 analog (PMID 7929400)
